Pathway: pyrroloquinoline quinone biosynthesis
Organism: Cereibacter sphaeroides (strain ATCC 17029 / ATH 2.4.9) (Rhodobacter sphaeroides)

Class: Cofactor biosynthesis

Member: Coenzyme PQQ synthesis protein A, gene pqqA (Rsph17029_2450), UniProt A3PMI6
  Function: Required for coenzyme pyrroloquinoline quinone (PQQ) biosynthesis. PQQ is probably formed by cross-linking a specific glutamate to a specific tyrosine residue and excising these residues from the peptide.
  Evidence for the pathway: by sequence model
Member: Pyrroloquinoline-quinone synthase, gene pqqC (Rsph17029_2448), UniProt A3PMI4, EC 1.3.3.11
  6-(2-amino-2-carboxyethyl)-7,8-dioxo-1,2,3,4,7,8-hexahydroquinoline-2,4-dicarboxylate + 3 O2 = pyrroloquinoline quinone + 2 H2O2 + 2 H2O + H(+) [RHEA:10692]
  Evidence for the pathway: by sequence model
